Reaction: diphosphate + a [tRNA-uridine 2-sulfurtransferase]-L-cysteine + a 2-thiouridine34 in tRNA + AMP + Acceptor = a [tRNA-uridine 2-sulfurtransferase]-S-sulfanyl-L-cysteine + a uridine34 in tRNA + a reduced two electron carrier + ATP
Not balanced or not checked.
Compounds:
- diphosphate (MNXM11; chebi:33019), HO7P2, charge -3, SMILES [H]OP(=O)([O-])OP(=O)([O-])[O-]
- a [tRNA-uridine 2-sulfurtransferase]-L-cysteine (MNXM1562995; metacycM:MnmA-Cysteine), C3H5NOS*2, charge 0, SMILES [*]N[C@@H](CS)C([*])=O
- a 2-thiouridine34 in tRNA (MNXM22213; metacycM:tRNA-2-thiouridine34), C9H10N2O11P2S*2, charge -2, SMILES [*]OP(=O)([O-])OC[C@H]1O[C@@H](N2C=CC(=O)NC2=S)[C@H](O)[C@@H]1OP(=O)([O-])O[*]
- AMP (MNXM728294; chebi:456215), C10H12N5O7P, charge -2, SMILES NC1=NC=NC2=C1N=CN2[C@@H]1O[C@H](COP(=O)([O-])[O-])[C@@H](O)[C@H]1O
- Acceptor (MNXM8975; keggC:C00028)
- a [tRNA-uridine 2-sulfurtransferase]-S-sulfanyl-L-cysteine (MNXM1562996; metacycM:MnmA-Sulfanyl-Cysteine), C3H5NOS2*2, charge 0, SMILES [*]N[C@@H](CSS)C([*])=O
- a uridine34 in tRNA (MNXM22235; metacycM:tRNA-uridine34), C9H10N2O12P2*2, charge -2, SMILES [*]OP(=O)([O-])OC[C@H]1O[C@@H](N2C=CC(=O)NC2=O)[C@H](O)[C@@H]1OP(=O)([O-])O[*]
- a reduced two electron carrier (MNXM36; metacycM:Donor-H2), H4*, charge 0, SMILES [H][*]([H])([H])[H]
- ATP (MNXM3; chebi:30616), C10H12N5O13P3, charge -4, SMILES NC1=NC=NC2=C1N=CN2[C@@H]1O[C@H](COP(=O)([O-])OP(=O)([O-])OP(=O)([O-])[O-])[C@@H](O)[C@H]1O

The same reaction in each source database:
- MetaCyc: a uridine34 in tRNA + a [tRNA-uridine 2-sulfurtransferase]-S-sulfanyl-L-cysteine + ATP + a reduced two electron carrier => a 2-thiouridine34 in tRNA + a [tRNA-uridine 2-sulfurtransferase]-L-cysteine + AMP + diphosphate + an oxidized electron carrier + H+

Names: tRNA-uridine 2-sulfurtransferase
EC numbers: 2.8.1.13 (tRNA-uridine 2-sulfurtransferase)
Source identifiers: MetaCyc RXN0-2023
MetaNetX MNXR197196
